Potassium
Oreochromis niloticus, Comparative Toxicogenomics Database, MeSH D011188

Effects on cell and tissue processes:
- [Copper Sulfate affects potassium ion homeostasis] which results in increased abundance of Potassium, in Serum (PMID 21229307)
- [cypermethrin affects potassium ion homeostasis] which results in increased abundance of Potassium, in Serum (PMID 21229307)
- [lead nitrate affects potassium ion homeostasis] which results in increased abundance of Potassium, in Serum (PMID 21229307)
